A biosynthetic gene cluster
Organism: Sanguibacter keddieii DSM 10542 (NCBI taxon 446469)
Biosynthetic class: ribosomal, RiPP
Locus: CP001819.1, positions 1626600-1632400
Annotation: completeness unknown, quality questionable.

Genes, in cluster order
- Sked_14480 (ACZ21384.1; 345 aa, - strand): O-methyltransferase. predicted role: biosynthetic, additional
- Sked_14490 (ACZ21385.1; 548 aa, - strand): ABC-type multidrug transport system, ATPase and permease component. predicted role: transport
- Sked_14500 (ACZ21386.1; 145 aa, - strand): hypothetical protein. predicted role: biosynthetic; domains PF13471
- Sked_14510 (ACZ21387.1; 88 aa, - strand): hypothetical protein. predicted role: biosynthetic, additional; domains Stand_Alone_Lasso_RRE, PF05402
- Sked_14520 (ACZ21388.1; 507 aa, - strand): asparagine synthase (glutamine-hydrolyzing). predicted role: biosynthetic; domains Asn_synthase

References: PMID 30707253

This cluster makes lassomycin-like peptide (MIBiG BGC0002298).

Compounds
- lassomycin-like peptide